Curated chemical-gene interactions, Comparative Toxicogenomics Database
Organism: organism not stated

Interactions in context:
- the compound inhibits the reaction [KSR2 protein binds to BRAF protein mutant form] (PMID 27556948)

Compound: APS-2-79 (MeSH C000615616)
